Possible Homo sapiens genes, matched automatically to the figure's text: MST1, LATS1, LATS2, MMP9, IGFBP5, AXL, TEAD4, SOX2, MYC, TCF4, IRF3

Caption: The regulatory mechanisms of TEAD in cancer biology. Upstream Hippo signaling pathway and downstream transcriptional outputs of TEAD4. TEAD4 associates with transcriptional factors such as TCF-4, ERα, AP-1, and IRF3 to enhance the stability of the transcriptional complex. The TEAD4 transcriptional outputs play critical roles in cancer progression, metastasis as well as stem cell maintenance. VGLL proteins directly compete with YAP for TEAD4 binding. Tead4 is the unique member of the TEAD family to localize to the mitochondrion and maintain mitochondrial energy homeostasis. TEAD4-S is a truncated isoform of TEAD4 spread in both the nucleus and cytoplasm, which inhibits proliferation and EMT in cancer cells.
Paper: Structural and Functional Overview of TEAD4 in Cancer Biology. Mu Chen, et al. Onco Targets Ther. 2020;13:9865-9874. PMC7547805, F2
Pathway figure: Regulatory mechanisms of TEAD in cancer biology
